# U2 small nuclear ribonucleoprotein auxiliary factor 35 kDa subunit-related protein
KEGG ortholog K24273
Symbol: ZRSR

Diseases:
  Oral-facial-digital syndrome (H00454)
  Myelodysplastic/myeloproliferative neoplasms (H02410)
  Chronic myelomonocytic leukemia (H02411)

Functional classification:
  KEGG Orthology (KO) > Brite Hierarchies > Protein families: genetic information processing > Spliceosome
  Spliceosome > Complex A > U2 snRNP components > U2 related factors
  Spliceosome > Complex B > U2 snRNP components > U2 related factors

Genes in model organisms:
  Homo sapiens (human): ZRSR2
  Mus musculus (house mouse): Zrsr2
  Drosophila melanogaster (fruit fly): CG3294
  Arabidopsis thaliana (thale cress): AT1G10320
  Rattus norvegicus (rat): Zrsr2
  Danio rerio (zebrafish): zrsr2
  Oryza sativa japonica (Japanese rice): OsC3H16

Cross-references:
  GO: 0030628

References:
  Kitagawa K et al. Isolation and mapping of human homologues of an imprinted mouse gene U2af1-rs1. Genomics 30:257-63 (1995) PMID:8586425
